Pathway: L-proline biosynthesis
Organism: Cupriavidus taiwanensis (strain DSM 17343 / BCRC 17206 / CCUG 44338 / CIP 107171 / LMG 19424 / R1) (Ralstonia taiwanensis (strain LMG 19424))

Class: Amino-acid biosynthesis

Sub-pathway: L-glutamate 5-semialdehyde from L-glutamate
Step 1 of 2: Glutamate 5-kinase, gene proB (RALTA_A2702), UniProt B3R897, EC 2.7.2.11
  L-glutamate + ATP = L-glutamyl 5-phosphate + ADP [RHEA:14877]
  Location: Cytoplasm
  Evidence for the pathway: by sequence model
Step 2 of 2: Gamma-glutamyl phosphate reductase, gene proA (RALTA_A2612), UniProt B3R6R0, EC 1.2.1.41
  L-glutamate 5-semialdehyde + phosphate + NADP(+) = L-glutamyl 5-phosphate + NADPH + H(+) [RHEA:19541]
  Location: Cytoplasm
  Function: Catalyzes the NADPH-dependent reduction of L-glutamate 5-phosphate into L-glutamate 5-semialdehyde and phosphate. The product spontaneously undergoes cyclization to form 1-pyrroline-5-carboxylate.
  Evidence for the pathway: by sequence model
